Pathway: dUMP biosynthesis
Organism: Cupriavidus necator (strain ATCC 17699 / DSM 428 / KCTC 22496 / NCIMB 10442 / H16 / Stanier 337) (Ralstonia eutropha)

Class: Pyrimidine metabolism

Sub-pathway: dUMP from dCTP (dUTP route)
Step 1 of 2: dCTP deaminase, gene dcd (H16_A2931), UniProt Q0K7L4, EC 3.5.4.13
  dCTP + H2O + H(+) = dUTP + NH4(+) [RHEA:22680]
  Evidence for the pathway: by sequence model
